CYC1 (SGD:S000003809)
GO-CAM causal activity model. Organism: Saccharomyces cerevisiae S288C.

Annotated activities:
- CYC1 has electron transfer activity [direct assay: PMID 7851399]
- CYC1 acts in mitochondrial electron transport, cytochrome c to oxygen [direct assay: PMID 7851399]
- CYC1 acts in mitochondrial electron transport, ubiquinol to cytochrome c [direct assay: PMID 7851399]
Other statements:
- CYC1 (located in mitochondrial intermembrane space) [direct assay: PMID 9866716]
- CYC1 (located in mitochondrion) [high throughput direct assay: PMID 16823961]